Fatty acids are incorporated into cell envelope proteins via the lipoprotein processing pathway
Metabolic tagging reveals surface-associated lipoproteins in mycobacteria. Lia A. Parkin, et al. ACS Infect Dis. 2025 Oct 10;11(10). PMC12863412, F1

(A) Following export, primarily by the Sec secretion system, proteins are targeted for lipoprotein processing via a lipobox motif (dark grey fill) containing a conserved cysteine. In the first committed step, Lgt modifies the Cys sidechain with a diacylglyceryl group via a thioether linkage (blue). LspA cleaves the signal peptide, leaving the Cys as the N-terminal residue (green). Lnt couples the amino terminus to a fatty acid (red), yielding the final N-terminally triacylated protein. The lipobox motif and phosphatidylglycerol (for Lgt) and phosphatidylethanolamine (for Lnt) donors are presumed based on the canonical bacterial lipoprotein biosynthesis pathway32. Fatty acid chains (16:0; 19:0) are shown as reported for phosphatidylglycerol33 and presumed for phosphatidylethanolamine. One of two possible configurations for glycerol modification is displayed and tuberculostearic acid is depicted as the most likely assignment for 19:0. (Signal peptide, chemical structures, and proteins are not to scale relative to the plasma membrane.) (B) Structures of modified fatty acids used in this study with commercial names and in-text abbreviations (bold)
